Transferred to 1.14.14.91
EC 1.14.13.11
Class: Oxidoreductases > Acting on paired donors, with incorporation or reduction of molecular oxygen > With NADH or NADPH as one donor, and incorporation of one atom of oxygen into the other donor

## Reactions in KEGG
  Cinnamoyl-CoA + [Reduced NADPH---hemoprotein reductase] + Oxygen <=> p-Coumaroyl-CoA + [Oxidized NADPH---hemoprotein reductase] + H2O (R08815)

## Comment
  Transferred entry: trans-cinnamate 4-monooxygenase. Now EC 1.14.14.91, trans-cinnamate 4-monooxygenase

## History
  EC 1.14.13.11 created 1976, deleted 2018
